7-cyano-7-deazaguanine biosynthesis in Geobacter sp. (strain M21)

Class: Purine metabolism

Member: 7-cyano-7-deazaguanine synthase, gene queC (GM21_3788), UniProt C6E7E7, EC 6.3.4.20
  7-carboxy-7-carbaguanine + NH4(+) + 2 ATP => 7-cyano-7-carbaguanine + 2 AMP + 2 diphosphate + 2 H(+) [RHEA:27982]
  7-carboxy-7-carbaguanine + ATP + H(+) => 7-carboxyadenylyl-7-carbaguanine + diphosphate [RHEA:85175]
  7-carboxyadenylyl-7-carbaguanine + NH4(+) => 7-amido-7-carbaguanine + AMP + 2 H(+) [RHEA:85179]
  7-amido-7-carbaguanine + ATP => 7-iminomethyladenylyl-7-carbaguanine + diphosphate [RHEA:85183]
  7-iminomethyladenylyl-7-carbaguanine => 7-cyano-7-carbaguanine + AMP + H(+) [RHEA:85187]
  Cofactors: Zn(2+)
  Function: Catalyzes the ATP-dependent conversion of 7-carboxy-7-deazaguanine (CDG) to 7-cyano-7-deazaguanine (preQ(0)).
  Evidence for the pathway: by sequence model
